Organism: Homo sapiens
EC: 6.1.1.21
Copies in the complex: 2

Reactions catalysed:
Adenosine triphosphate + L-Histidine + tRNA(His) => Adenosine monophosphate + Pyrophosphate + L-Histidyl-tRNA(His)

Enzyme or complex: Probable histidine--tRNA ligase, mitochondrial (HARS2, UniProt P49590)